SKP2 (SGD:S000005255)
Organism: Saccharomyces cerevisiae S288C
Type: Gene Ontology causal activity model

Annotated activities:
- SKP2 acts in regulation of amino acid biosynthetic process [mutant phenotype: PMID 20936605]
- SKP2 acts in protein catabolic process [mutant phenotype: PMID 20936605]
- SKP2 has protein-macromolecule adaptor activity [sequence alignment: PMID 9635407]
Other statements:
- SKP2 (part of SCF ubiquitin ligase complex) [direct assay: PMID 14747994]